Pathway figure: Schematic overview of the multi-scale regulatory model of the heat stress response
Paper: Canonical Modeling of the Multi-Scale Regulation of the Heat Stress Response in Yeast. Luis L. Fonseca, et al. Metabolites. 2012 Mar;2(1):221-241. PMC3901190, F6
Automatic matches of the figure's words to Homo sapiens gene names (unchecked): HSF1, MSN, TREH, TCEA1, TPSAB1

Caption: Schematic overview of the multi-scale regulatory model of the heat stress response. Heat stress (HS) increases the expression of the transcription factor MSN, which in turn regulates genes that code for enzymes of central metabolism that are involved in the cell’s protection against protein unfolding (e.g., hexokinase and trehalose-6P phosphatase). Additionally, the expression of these MSN-induced genes is coordinated by sphingolipids (SL), whose pathway dynamics is directly affected by heat. Furthermore, heat stress increases the half-lives of transcripts, as well as the activity of Tre-6P phosphatase. The presence of heat-unfolded proteins releases the inhibitory effects of Cpr7p on Hsf1p, thus up-regulating the expression of HSF and of chaperonins, which in turn promotes the refolding of unfolded proteins. Trehalose acts as a protein stabilizer. Dashed arrows depict degradation processes.
